Pyruvate Kinase Deficiency
Source: PathBank, through Pathway Commons. Organism: Homo sapiens.
The pairs below are inferred automatically from reactions and complexes. Any citations are for those, not for the pair itself.

Binary relations derived from the pathway's reactions:
ACAA2 catalyses a step that precedes the step catalysed by ACAT1 [PMID 676035, 3709573, 4721607, 7649996, 7775433, 7923814 and 14 more].
ACAT1 catalyses a step that precedes the step catalysed by ACAA2 [PMID 676035, 3597357, 3709573, 4062874, 4721607, 7649996 and 17 more]; ACACA [PMID 5725512, 17371050, 20952656]; ACOT12 [PMID 5725512, 17371050]; DLAT [PMID 2198287, 3174635, 5725512, 9045657, 16049940, 17371050 and 2 more].
ACOT12 catalyses a step that precedes the step catalysed by ACAT1 [PMID 5725512]; ACSS2 [PMID 6109001, 10843999, 11696000, 12623130, 15638818, 16423998 and 12 more]; DLAT.
ACSS2 catalyses a step that precedes the step catalysed by ACACA [PMID 7732023, 9099716, 10677481, 10843999, 12623130, 16854592 and 8 more]; ACOT12, PKLR.
Each of ACYP1, ALDH1B1 catalyses a step that precedes the step catalysed by ACSS2.
ALDH2 catalyses a step that precedes the step catalysed by ACSS2 [PMID 10631996, 10843999]; PC.
DLAT catalyses a step that precedes the step catalysed by ACACA, ACOT12; ACAT1 [PMID 2198287, 3174635, 5725512, 9045657, 16049940, 17371050 and 2 more].
DLD catalyses a step that precedes the step catalysed by PDHA1, PDHB.
GLO1 catalyses a step that precedes the step catalysed by GRHPR; HAGH [PMID 7684374, 8449929, 8550579, 9705294, 10508780, 15117945].
GRHPR catalyses a step that precedes the step catalysed by GLO1.
HAGH catalyses a step that precedes the step catalysed by GLO1, LDHA.
LDHA catalyses a step that precedes the step catalysed by MDH1, ME1; PC [PMID 6548474, 9927705, 15987839]; PKLR [PMID 1296212, 2440048, 3003500, 4762917, 4797019, 4822504 and 6 more].
LDHD catalyses a step that precedes the step catalysed by ME1, PC, PDHA1, PDHB.
MDH1 catalyses a step that precedes the step catalysed by LDHA; ME1 [PMID 1935931, 1993674, 2775751, 3052244, 6625603, 7757881 and 10 more]; PCK1 [PMID 2981716, 6625603, 8325643, 9933076, 13438893, 15565635 and 3 more].
ME1 catalyses a step that precedes the step catalysed by LDHA [PMID 1935931, 1993674, 1996957, 2440048, 3435492, 7757881 and 12 more]; LDHD [PMID 1993674, 11955284, 12127981]; MDH1; PC [PMID 1993674, 6548474]; PDHA1, PDHB [PMID 1993674, 12372595, 16436377]; PKLR [PMID 1296212, 1993674, 3003500, 4762917, 4797019, 4822504 and 4 more].
PC catalyses a step that precedes the step catalysed by MDH1, PCK1, PKLR.
PCK1 catalyses a step that precedes the step catalysed by MDH1; PKLR [PMID 1896471, 2040271, 2981716, 3126495, 8325643, 8967971 and 11 more].
PKLR catalyses a step that precedes the step catalysed by ACACA, ME1, PC, PCK1; LDHA [PMID 1896471, 1996957, 2040271, 2440048, 3126495, 3435492 and 12 more].
Coenzyme A is consumed under control of ACAA2, ACAT1, DLAT.
acetaldehyde is consumed under control of ALDH1B1 [PMID 18196, 4065146, 7779080, 10631996, 18983992, 18983993 and 3 more]; ALDH2 [PMID 18196, 4065146, 8512495, 8850269, 9273829, 10631996 and 17 more].
acetoacetyl-CoA is consumed under control of ACAA2, ACAT1, ACSS2.
acetyl dihydrogen phosphate is consumed under control of ACYP1.
acetyl-CoA is consumed under control of ACACA, ACOT12.
acetic acid is consumed under control of ACSS2 [PMID 10843999].
water is consumed under control of ALDH1B1, ALDH2, HAGH.
hydron is consumed under control of LDHA, MDH1, ME1.
ATP is consumed under control of ACACA, PC, PKLR.
(R)-S-lactoylglutathione is consumed under control of GLO1, HAGH.
NAD(+) is consumed under control of ALDH1B1, ALDH2, DLD, LDHA, MDH1.
Each of GTP, GDP is consumed under control of PCK1.
Each of adenosine 5'-monophosphate, diphosphate(4-), 5'-acetylphosphoadenosine is consumed under control of ACSS2.
Each of NADPH, NADP(+) is consumed under control of ME1.
carbon dioxide is consumed under control of ME1, PCK1.
ADP is consumed under control of PKLR.
glutathione is consumed under control of GLO1.
NADH is consumed under control of LDHA, MDH1.
methylglyoxal is consumed under control of GLO1 [PMID 7684374, 8449929, 9705294]; GRHPR.
(R)-lactaldehyde is consumed under control of GRHPR.
lipoamide is consumed under control of PDHA1, PDHB.
hydrogencarbonate is consumed under control of ACACA [PMID 7732023, 9099716, 10677481, 16854592, 17223360, 18455495 and 6 more]; PC [PMID 4826475, 6548474, 9585002, 9597748, 10229653, 12437512 and 4 more].
dihydrolipoamide is consumed under control of DLD [PMID 15355973].
(S)-lactaldehyde is consumed under control of AKR1B1.
oxaloacetic acid is consumed under control of MDH1, PCK1.
(S)-malic acid is consumed under control of MDH1, ME1.
pyruvic acid is consumed under control of LDHA, LDHD, ME1, PC, PDHA1, PDHB, PKLR.
(R)-lactic acid is consumed under control of LDHD.
(S)-lactic acid is consumed under control of LDHA.
phosphoenolpyruvic acid is consumed under control of PCK1, PKLR.
S(8)-acetyldihydrolipoamide is consumed under control of DLAT.
Each of Coenzyme A, S(8)-acetyldihydrolipoamide is used to produce acetyl-CoA, dihydrolipoamide.
acetaldehyde is used to produce acetic acid [PMID 224930, 10631996]; NADH, hydron.
acetoacetyl-CoA is used to produce 5'-acetylphosphoadenosine, ATP, acetaldehyde, acetyl-CoA.
acetyl dihydrogen phosphate is used to produce acetic acid.
acetyl-CoA is used to produce ADP, Coenzyme A, acetic acid, malonyl-CoA, phosphoric acid.
acetic acid is used to produce 5'-acetylphosphoadenosine.
water is used to produce (R)-lactic acid, NADH, acetic acid, glutathione, hydron.
hydron is used to produce (S)-lactic acid, (S)-malic acid, NAD(+), NADP(+).
ATP is used to produce ADP, malonyl-CoA, oxaloacetic acid, phosphate(3-), phosphoenolpyruvic acid, phosphoric acid.
(R)-S-lactoylglutathione is used to produce (R)-lactic acid, glutathione, hydron, methylglyoxal.
NAD(+) is used to produce NADH, acetic acid, hydron, lipoamide, oxaloacetic acid, pyruvic acid.
GTP is used to produce carbon dioxide, phosphoenolpyruvic acid; GDP [PMID 8774883, 11604548, 15780592, 17097148, 17604717, 18466115 and 2 more].
Each of adenosine 5'-monophosphate, diphosphate(4-) is used to produce 5'-acetylphosphoadenosine, ATP, acetaldehyde.
NADPH is used to produce (S)-malic acid, NADP(+).
carbon dioxide is used to produce (S)-malic acid, GTP, NADP(+), oxaloacetic acid.
ADP is used to produce ATP, pyruvic acid.
glutathione is used to produce (R)-S-lactoylglutathione.
NADH is used to produce (S)-lactic acid, (S)-malic acid, NAD(+).
methylglyoxal is used to produce (R)-S-lactoylglutathione; (R)-lactaldehyde [PMID 2296157, 9823300, 12071861, 15987839].
(R)-lactaldehyde is used to produce methylglyoxal [PMID 2296157, 15987839].
lipoamide is used to produce S(8)-acetyldihydrolipoamide.
hydrogencarbonate is used to produce ADP, malonyl-CoA, oxaloacetic acid, phosphate(3-), phosphoric acid.
GDP is used to produce GTP [PMID 9853756, 11752597, 17084085]; oxaloacetic acid.
dihydrolipoamide is used to produce NADH, hydron; lipoamide [PMID 15355973].
NADP(+) is used to produce NADPH, carbon dioxide, hydron, pyruvic acid.
(S)-lactaldehyde is used to produce propane-1,2-diol.
oxaloacetic acid is used to produce (S)-malic acid, GDP, NAD(+), carbon dioxide, phosphoenolpyruvic acid.
(S)-malic acid is used to produce NADH, NADPH, carbon dioxide, hydron, oxaloacetic acid, pyruvic acid.
pyruvic acid is used to produce (R)-lactic acid, (S)-lactic acid, (S)-malic acid, ADP, NAD(+), NADP(+), S(8)-acetyldihydrolipoamide, oxaloacetic acid, phosphate(3-), phosphoenolpyruvic acid.
5'-acetylphosphoadenosine is used to produce ATP, acetic acid.
(R)-lactic acid is used to produce pyruvic acid.
(S)-lactic acid is used to produce NADH, hydron, pyruvic acid.
phosphoenolpyruvic acid is used to produce ATP, GTP, oxaloacetic acid, pyruvic acid.
Each of ACAA2, ACAT1 controls production of acetyl-CoA.
ACACA controls production of ADP, malonyl-CoA, phosphoric acid.
ACOT12 controls production of Coenzyme A, acetic acid.
ACSS2 controls production of 5'-acetylphosphoadenosine, ATP, acetaldehyde, acetic acid.
ACYP1 controls production of acetic acid.
AKR1B1 controls production of propane-1,2-diol.
Each of ALDH1B1, ALDH2 controls production of NADH, acetic acid, hydron.
DLAT controls production of acetyl-CoA, dihydrolipoamide.
DLD controls production of NADH, hydron; lipoamide [PMID 15355973].
GLO1 controls production of (R)-S-lactoylglutathione, glutathione, methylglyoxal.
GRHPR controls production of (R)-lactaldehyde, methylglyoxal.
HAGH controls production of (R)-lactic acid, glutathione, hydron.
LDHA controls production of (S)-lactic acid, NAD(+), NADH, hydron, pyruvic acid.
LDHD controls production of (R)-lactic acid, pyruvic acid.
MDH1 controls production of (S)-malic acid, NAD(+), NADH, hydron, oxaloacetic acid.
ME1 controls production of (S)-malic acid, NADP(+), NADPH, carbon dioxide, hydron, pyruvic acid.
PC controls production of ADP, oxaloacetic acid, phosphate(3-).
PCK1 controls production of GDP, GTP, carbon dioxide, oxaloacetic acid, phosphoenolpyruvic acid.
Each of PDHA1, PDHB controls production of S(8)-acetyldihydrolipoamide.
PKLR controls production of ADP, ATP, phosphoenolpyruvic acid, pyruvic acid.
Coenzyme A reacts with S(8)-acetyldihydrolipoamide, acetoacetyl-CoA.
acetaldehyde reacts with NAD(+), water.
acetoacetyl-CoA reacts with adenosine 5'-monophosphate, diphosphate(4-).
acetyl-CoA reacts with ATP, hydrogencarbonate.
water reacts with (R)-S-lactoylglutathione, NAD(+).
hydron reacts with NADPH [PMID 11514595, 15972824]; NADH, carbon dioxide, oxaloacetic acid, pyruvic acid.
ATP reacts with hydrogencarbonate, pyruvic acid.
NAD(+) reacts with (S)-lactic acid, (S)-malic acid, dihydrolipoamide.
GTP reacts with oxaloacetic acid.
adenosine 5'-monophosphate reacts with diphosphate(4-).
NADPH reacts with carbon dioxide, pyruvic acid.
carbon dioxide reacts with GDP, phosphoenolpyruvic acid, pyruvic acid.
Each of ADP, GDP reacts with phosphoenolpyruvic acid.
glutathione reacts with methylglyoxal.
NADH reacts with oxaloacetic acid, pyruvic acid.
Each of lipoamide, hydrogencarbonate reacts with pyruvic acid.
NADP(+) reacts with (S)-malic acid.
diphosphate(4-) reacts with 5'-acetylphosphoadenosine.
Found in complexes with one another: PDHA1, PDHB [PMID 11752427, 11795479, 14681455, 19081061, 19240034, 24534072 and 1 more].

Genes (23): ACAA2, ACACA, ACAT1, ACOT12, ACSS2, ACYP1, AKR1B1, ALDH1B1, ALDH2, DLAT, DLD, GLO1, GRHPR, HAGH, LDHA, LDHD, MDH1, ME1, PC, PCK1, PDHA1, PDHB, PKLR
Small molecules (39): (R)-S-lactoylglutathione; (R)-lactaldehyde; (R)-lactic acid; (S)-lactaldehyde; (S)-lactic acid; (S)-malic acid; 5'-acetylphosphoadenosine; ADP; ATP; Coenzyme A; GDP; GTP; NAD(+); NADH; NADP(+); NADPH; S(8)-acetyldihydrolipoamide; acetaldehyde; acetic acid; acetoacetyl-CoA; acetyl dihydrogen phosphate; acetyl-CoA; adenosine 5'-monophosphate; carbon dioxide; dihydrolipoamide; diphosphate(4-); glutathione; hydrogencarbonate; hydron; lipoamide; malonyl-CoA; methylglyoxal; oxaloacetic acid; phosphate(3-); phosphoenolpyruvic acid; phosphoric acid; propane-1,2-diol; pyruvic acid; water